Complex: NRIP1-PPARA complex
Species: Homo sapiens
Database: CORUM
Description: Formation of the NRIP1-PPARA complex is ligand-independent.
Synonyms: RIP140-PPARA complex
Functions: nucleus; cellular response to hormone stimulus; negative regulation of DNA-templated transcription
Drugs: Using luciferase reporter gene experiments in BSC40 cells, it was shown that the (non-FDA approved) synthetic PPARA agonist pirinixic acid (WY14643) increases the activity of the NRIP1-PPARA complex (PMID: 10022764). However, NRIP1 inhibits the PPARA transactivation activity.
Cell line: in vitro
Purification: two hybrid; gst pull down
Reference: PMID 10022764

Subunits (2):
- NRIP1 (nuclear receptor interacting protein 1): Nuclear receptor-interacting protein 1
- PPARA (peroxisome proliferator activated receptor alpha): Peroxisome proliferator-activated receptor alpha
